MNXR152690: 4-hydroxybenzoyl-CoA formation

Reaction: NADH (MNXM10) + acetyl-CoA (MNXM1104266) + 4-hydroxybenoyl-CoA (MNXM739933) = (E)-4-coumaroyl-CoA (MNXM1363816) + CoA (MNXM727276) + NAD(+) (MNXM8) + H2O (WATER)
Not balanced or not checked.
Compounds:
- NADH (MNXM10; chebi:57945), C21H27N7O14P2, charge -2, SMILES NC(=O)C1=CN([C@@H]2O[C@H](COP(=O)([O-])OP(=O)([O-])OC[C@H]3O[C@@H](N4C=NC5=C4N=CN=C5N)[C@H](O)[C@@H]3O)[C@@H](O)[C@H]2O)C=CC1
- acetyl-CoA (MNXM1104266; chebi:57288), C23H34N7O17P3S, charge -4, SMILES CC(=O)SCCNC(=O)CCNC(=O)[C@H](O)C(C)(C)COP(=O)([O-])OP(=O)([O-])OC[C@H]1O[C@@H](N2C=NC3=C2N=CN=C3N)[C@H](O)[C@@H]1OP(=O)([O-])[O-]
- 4-hydroxybenoyl-CoA (MNXM739933; seedM:cpd16876)
- (E)-4-coumaroyl-CoA (MNXM1363816; chebi:85008), C30H38N7O18P3S, charge -4, SMILES CC(C)(COP(=O)([O-])OP(=O)([O-])OC[C@H]1O[C@@H](N2C=NC3=C2N=CN=C3N)[C@H](O)[C@@H]1OP(=O)([O-])[O-])[C@@H](O)C(=O)NCCC(=O)NCCSC(=O)/C=C/C1=CC=C(O)C=C1
- CoA (MNXM727276; chebi:57287), C21H32N7O16P3S, charge -4, SMILES CC(C)(COP(=O)([O-])OP(=O)([O-])OC[C@H]1O[C@@H](N2C=NC3=C2N=CN=C3N)[C@H](O)[C@@H]1OP(=O)([O-])[O-])[C@@H](O)C(=O)NCCC(=O)NCCS
- NAD(+) (MNXM8; chebi:57540), C21H26N7O14P2, charge -1, SMILES NC(=O)C1=CC=C[N+]([C@@H]2O[C@H](COP(=O)([O-])OP(=O)([O-])OC[C@H]3O[C@@H](N4C=NC5=C4N=CN=C5N)[C@H](O)[C@@H]3O)[C@@H](O)[C@H]2O)=C1
- H2O (WATER; mnx:WATER), H2O, charge 0, SMILES [H]O[H]

The same reaction in each source database:
- ModelSEED rxn13207 (4-hydroxybenzoyl-CoA formation; 4HBZCOAFm): H2O + NAD + CoA + 4-Coumaroyl-CoA = NADH + Acetyl-CoA + H+ + 4-hydroxybenoyl-CoA
